The structures of bovine CcO critical for the H-pathway mechanism
The three-dimensional structure of a proton-pumping pathway, the H-pathway, is evolutionarily conserved in all three families of cytochrome c oxidase. Atsuhiro Shimada, et al. Front Chem. 2026 Jan 30;13(NA). PMC12901375, F1

A schematic representation of the structures of bovine CcO critical for the H-pathway mechanism. (A) The redox-coupled conformational changes in D51 of the hydrogen-bond network of the H-pathway. The thick curves denote the molecular surface of CcO facing the P-side phase. The filled circles denote the positions of the fixed water molecules. Reprinted from (Shimada et al., 2023a). (B) Comparison of the proton transfer pathway through the peptide bond between Y440 and S441, predicted by X-ray structural analysis and marked by an arrow, S3, with the multistep proton transfer proposed on the basis of quantitative theoretical analyses, marked by two arrows, S1 and S2. Reprinted with permission from (Kamiya et al., 2007). (C) The redox-coupled 3D structural change in the water channel. The circles and ovals denote cavities in which at least one water molecule can be stored. The thick sticks in the figure denote a side view of the heme a plane. R38 denotes the residue at the bottom end of the hydrogen-bond network of the H-pathway as illustrated in Figure 1A. One of the cavities in the reduced state (the blue oval) is eliminated upon oxidation. Reprinted from (Shimada, et al., 2023a). (D) Interactions between the hydrogen-bond network of the H-pathway and heme a. R38 is at the bottom end of the hydrogen-bond network. Thin arrows denote the direction of transfer of pumping protons from the water channel. A thick arrow denotes possible electrostatic repulsion against proton transfer through the hydrogen-bond network of the H-pathway. Reprinted from (Shimada et al., 2023a). (E) The water channel closure mechanism. (left) In the reduced state of heme a 3, the water channel is in the open state and the heme a 3 vinyl group is in van der Waals contact with L381. (right) Upon oxidation of heme a 3, a translational shift of heme a 3 is induced, triggering structural changes in L381 and S382 to close the channel by eliminating a water cavity, as marked by the two dotted arrows. The water cavity is shown in panel C as a blue oval. Reprinted with permission from (Shimada et al., 2017)
